Gene cluster studied by experiment.
Organism: uncultured bacterium
Genome: MH106116.1, 536-25765
Loci: TolDC_32_D22_1 
Evidence: fosmid library screen
PMID: 31164449

Genes in order:

lcl|ORF5, 449-1564 (+)
lcl|ORF1, 3490-5619 (+)
GH13|GH13_23, 5634-7244 (-): CAZyme, GH13 + GH13_23
STP|CbiA, 7933-8694 (-): signal transduction protein, CbiA
lcl|ORF2, 9997-10623 (+)
lcl|ORF13, 9019-10920 (-)
GH1, 11369-12697 (-): CAZyme, GH1
lcl|ORF3, 13318-14619 (+)
lcl|ORF17, 12876-13526 (-)
lcl|ORF7, 14628-15380 (+)
lcl|ORF6, 16712-17359 (+)
lcl|ORF10, 15425-17266 (-)
lcl|ORF9, 17285-18583 (-): transporter, TC 2.A.1.15.18
lcl|ORF16, 18564-19484 (-)
lcl|ORF4, 19894-21297 (+)
lcl|ORF12, 19777-21276 (-)
lcl|ORF8, 21998-23005 (-): transporter, TC 2.A.119.1.3
lcl|ORF15, 24864-25589 (-)

This is 4-methylumbelliferyl 6-azido-6-deoxy-beta-D-galactoside degradation locus of uncultured bacterium (PUL0124).